EC 1.7.2.2: nitrite reductase (cytochrome; ammonia-forming) (BRENDA) (part 3 of 3)

Protein in Nautilia profundicola: studied in [Haase 2017]
Natural substrates and products in Nautilia profundicola: hydroxylamine + ferricytochrome c <=> nitrite + ferrocytochrome c [Haase 2017]; hydroxylamine + ferrocytochrome c <=> NH3 + H2O + ferricytochrome c (cf. EC 1.7.99.1) [Haase 2017]; the recombinant enzyme is able to catalyze reduction of nitrite (yielding ammonium) and hydroxylamine, EC 1.7.99.1, whereas hydroxylamine oxidation is negligible [Haase 2017]; nitrite + 6 ferrocytochrome c + 7 H+ -> NH3 + 2 H2O + 6 ferricytochrome c [Haase 2017]
Substrates and products in Nautilia profundicola: hydroxylamine + ferrocytochrome c <=> NH3 + H2O + ferricytochrome c (best substrate, cf. EC 1.7.99.1) [Haase 2017]
Cofactors in Nautilia profundicola: cytochrome c (multiheme) [Haase 2017]
Metals and ions in Nautilia profundicola: Fe2+ (heme) [Haase 2017]
Specific activity in Nautilia profundicola: 0.01 µmol/min/mg (below, purified recombinant MBP-tagged wild-type enzyme, substrate hydroxylamine, oxidation, pH 7.0, 37°C) [Haase 2017]; 1.2 µmol/min/mg (purified recombinant MBP-tagged wild-type enzyme, substrate nitrite, pH 7.0, 37°C) [Haase 2017]; 29 µmol/min/mg (purified recombinant MBP-tagged wild-type enzyme, substrate hydroxylamine, reduction, pH 7.0, 37°C) [Haase 2017]
Function in Nautilia profundicola: evolution (the enzyme is a member of the multiheme cytochrome c family. Members of the Hao subfamily, here called epilonHao proteins, have been predicted from the genomes of nitrate/nitrite-ammonifying bacteria that usually lack NrfA. Formation of a membrane-bound HaoCA assembly reminiscent of the menaquinol-oxidizing NrfHA complex. epsilonHao proteins form a subfamily of ammonifying cytochrome c nitrite reductases that represents a missing link in the evolution of NrfA, EC 1.7.2.2, and Hao, EC 1.7.99.1, enzymes, epsilonHao-type proteins are ancestors of different multiheme cytochrome c (MCC) subfamilies that catalyze either reductive (NrfA-type MCCs) or oxidative (Hao/Hdh-type MCCs) reactions. Comparison of the enzyme from Nautilia profundicola with NrfA from Wolinella succinogenes and Hao from Nitrosomonas europaea, overview) [Haase 2017]
pH optimum in Nautilia profundicola: 7 (assay at) [Haase 2017]
Temperature optimum in Nautilia profundicola: 37 °C (assay at) [Haase 2017]
Cloning in Nautilia profundicola: gene haoA, recombinant expression in Wolinella succinogenes strain DSM 1740 as maltose-binding-protein fusion His6-tagged enzyme [Haase 2017]
Purification in Nautilia profundicola: recombinant MBP-tagged enzyme from Wolinella succinogenes strain DSM 1740 by affinity chromatography, cleavage of the MBP-tag by TEV protease [Haase 2017]
Names used in Nautilia profundicola: epsilonHao [Haase 2017]; epsilonproteobacterial hydroxylamine oxidoreductase [Haase 2017]; haoA [Haase 2017]; cf. EC 1.7.99.1 [Haase 2017]; NpHao [Haase 2017]

Substrates and products in Trichlorobacter lovleyi: nitrite + reduced methyl viologen -> NH3 + oxidized methyl viologen + H2O [Campecino 2020]; nitrite + reduced methyl viologen -> DSM 17278 NH3 + oxidized methyl viologen + H2O [Campecino 2020]
Cofactors in Trichlorobacter lovleyi: heme five hemes per monomer [Campecino 2020]
Metals and ions in Trichlorobacter lovleyi: not required: Ca2+ [Campecino 2020]
Inhibitors (-) in Trichlorobacter lovleyi: not inhibitory: EDTA at 1 mM [Campecino 2020]
Variants in Trichlorobacter lovleyi: R277A variant contains all five hemes, less than 3% of wild-type activity [Campecino 2020]; R277K variant contains all five hemes, less than 3% of wild-type activity [Campecino 2020]; R277Q variant contains all five hemes, less than 3% of wild-type activity [Campecino 2020]
Subunits in Trichlorobacter lovleyi: monomer 1 * 56196, electrospray ionization, consistent with the mass of the polypeptide chain plus the five heme cofactors but no calcium ion [Campecino 2020]; More the enzyme crystallizes as a dimer but remains monomeric in solution [Campecino 2020]
Molecular weight in Trichlorobacter lovleyi: 56000 dynamic light scattering [Campecino 2020]
Crystal structure in Trichlorobacter lovleyi: structure at 2.55 A resolution, presence of an arginine residue in the region otherwise occupied by calcium in canonical NrfA enzymes [Campecino 2020]
Cloning in Trichlorobacter lovleyi: expression in Shewanella oneidensis [Campecino 2020]
Purification in Trichlorobacter lovleyi: recombinant protein, by Strep-tag II affinity chromatography followed by size-exclusion chromatography [Campecino 2020]
Names used in Trichlorobacter lovleyi: Glov_1042 [Campecino 2020]; NrfA [Campecino 2020]
KM (mM) in Trichlorobacter lovleyi: 0.027 nitrite pH 7, temperature not specified in the publication [Campecino 2020]

Protein in Sulfurospirillum deleyianum: studied in [Schumacher 1994, Rudolf 2002]
Substrates and products in Sulfurospirillum deleyianum: hydroxylamine + ferrocytochrome c -> NH3 + ferricytochrome c + H2O [Rudolf 2002]; nitrite + 6 ferrocytochrome c + 7 H+ -> NH3 + 2 H2O + 6 ferricytochrome c [Rudolf 2002]; NO + 5 ferrocytochrome c + 5 H+ -> NH3 + H2O + 5 ferricytochrome c [Rudolf 2002]
Cofactors in Sulfurospirillum deleyianum: heme c (tetraheme cytochrome) [Schumacher 1994]; heme (pentaheme enzyme) [Rudolf 2002]
Specific activity in Sulfurospirillum deleyianum: 970 µmol/min/mg (nitrite, oligomeric form) [Schumacher 1994]; 1050 µmol/min/mg (nitrite, monomeric form) [Schumacher 1994]
Subunits in Sulfurospirillum deleyianum: monomer (1 * 55000, SDS-PAGE) [Schumacher 1994]; oligomer (4 * 55000 + 1 * 22000, gel filtration) [Schumacher 1994]
Molecular weight in Sulfurospirillum deleyianum: 22000 Da (4 * 55000 + 1 * 22000, gel filtration) [Schumacher 1994]; 55000 Da (SDS-PAGE) [Schumacher 1994]; 245000 Da (oligomeric form, gel filtration) [Schumacher 1994]
Names used in Sulfurospirillum deleyianum: ammonia-forming cytochrome c nitrite reductase [Schumacher 1994]; cytochrome c nitrite reductase [Rudolf 2002]

Protein in Salmonella enterica: serovar typhimurium [Mills 2008]
Natural substrates and products in Salmonella enterica: nitrite + ferrocytochrome c + H+ -> NH3 + H2O + ferricytochrome c (protection against NO may involve reductive detoxification in low-oxygen environments, and three enzymes, flavorubredoxin, flavohaemoglobin and cytochrome c nitrite reductase: Determination of a combined role for NorV and NrfA in NO detoxification under anaerobic conditions, overview) [Mills 2008]
Substrates and products in Salmonella enterica: nitrite + ferrocytochrome c + H+ -> NH3 + H2O + ferricytochrome c [Mills 2008]; nitrite + reduced methyl viologen -> NH3 + H2O + oxidized methyl viologen [Mills 2008]
Cofactors in Salmonella enterica: methyl viologen (artificial cofactor) [Mills 2008]
Inhibitors (-) in Salmonella enterica: NO (wild-type cultures are more sensitive to the addition of a pulse of NO when grown under fermentative conditions compared with anaerobic respiratory conditions, sensitivity of different wild-type and mutant strains, overview) [Mills 2008]
Variants in Salmonella enterica: effects of all eight possible combinations of norV, hmpA and nrfA single, double and triple mutations, overview. The norV nrfA mutant cannot grow after NO addition [Mills 2008]
pH optimum in Salmonella enterica: 7.5 (assay at) [Mills 2008]
Names used in Salmonella enterica: cytochrome c nitrite reductase [Mills 2008]; NrfA [Mills 2008]

Protein in Azotobacter vinelandii: several strains [Shaw 2014]
Reaction and mechanism in Azotobacter vinelandii: NH3 + 2 H2O + 6 ferricytochrome c = nitrite + 6 ferrocytochrome c + 7 H+ (reaction mechanism, overview. NO2- binds to the enzyme ccNIR catalytic heme in the Fe2+ state, accepts two protons, and releases H2O to form a moiety formally written as Fe(II)-[NO+]. The key mechanistic challenge in reducing NO2- is to avoid or overcome formation of the terminal Fe(II)-NO thermodynamic sink through one-electron reduction of Fe(II)-[NO+]. Enzyme ccNIR achieves this by two proton-coupled electron transfer reductions that promptly reduce Fe(II)-[NO+] to Fe(II)-[HNO]. The process involves recharging of the catalytic heme with electrons obtained through transfer from the other hemes of the enzyme and of the heme environment with protons) [Shaw 2014]
Natural substrates and products in Azotobacter vinelandii: hydroxylamine + ferrocytochrome c -> NH3 + H2O + ferricytochrome c (cf. EC 1.7.99.1) [Shaw 2014]; nitrite + 4 ferrocytochrome c + 5 H+ -> hydroxylamine + H2O + 4 ferricytochrome c (cf. EC 1.7.2.6) [Shaw 2014]
Cofactors in Azotobacter vinelandii: cytochrome c (heme) [Shaw 2014]; heme (catalytic heme in the Fe2+ state) [Shaw 2014]
Metals and ions in Azotobacter vinelandii: Fe2+ (initial and final states contain Fe(II) heme, catalytic heme in the Fe2+ state) [Shaw 2014]
Function in Azotobacter vinelandii: comparison of reaction mechanisms of nitrogenase, EC 1.18.6.1, and multiheme cytochrome c nitrite reductase, ccNIR, EC 1.7.2.2, overview [Shaw 2014]
Names used in Azotobacter vinelandii: ccNiR [Shaw 2014]; multiheme cytochrome c nitrite reductase [Shaw 2014]

Protein in Desulfovibrio vulgaris str. Hildenborough: studied in [Pereira 2000]
Substrates and products in Desulfovibrio vulgaris str. Hildenborough: sulfite + ? -> sulfide + ? [Pereira 2000]
Specific activity in Desulfovibrio vulgaris str. Hildenborough: 685 µmol/min/mg (NH4+) [Pereira 2000]
Subunits in Desulfovibrio vulgaris str. Hildenborough: polymer (x * 56000 + x * 18000, gel filtration) [Pereira 2000]
Molecular weight in Desulfovibrio vulgaris str. Hildenborough: 18000 Da (SDS-PAGE) [Pereira 2000]; 56000 Da (SDS-PAGE) [Pereira 2000]; 760000 Da (complex form, gel filtration) [Pereira 2000]
Names used in Desulfovibrio vulgaris str. Hildenborough: cytochrome c NiR [Pereira 2000]; NiR cytochrome c552 [Pereira 2000]

Protein in Aliivibrio fischeri: formerly Achromobacter fischeri [Liu 1988]
Cofactors in Aliivibrio fischeri: heme c (hexaheme protein) [Liu 1988]
Specific activity in Aliivibrio fischeri: 682 µmol/min/mg (nitrite) [Liu 1988]
Subunits in Aliivibrio fischeri: monomer (1 * 57000, SDS-PAGE) [Liu 1988]
Molecular weight in Aliivibrio fischeri: 57000 Da (SDS-PAGE) [Liu 1988]; 58000 Da (native enzyme, gel filtration) [Liu 1988]
Names used in Aliivibrio fischeri: hexaheme c-type cytochrome [Liu 1988]

Protein in Thioalkalivibrio nitratireducens ALEN 2: studied in [Boyko 2006, Tikhonova 2006]
Substrates and products in Thioalkalivibrio nitratireducens ALEN 2: hydroxylamine + ferrocytochrome c -> NH3 + ferricytochrome c + H2O [Boyko 2006]; nitrite + ferrocytochrome c -> NH3 + ferricytochrome c + H2O [Boyko 2006, Tikhonova 2006]; hydroxylamine + ferrocytochrome c => NH3 + ferricytochrome c + H2O (10 mM hydroxylamine) [Tikhonova 2006]; no reaction with chloride, bromate and nitrate [Tikhonova 2006]; the enzyme possesses also peroxidase activity [Tikhonova 2006]; sulfite + ? -> sulfide + ? [Tikhonova 2006]

Protein in Desulfovibrio vulgaris: studied in [Rodrigues 2006]
Molecular weight in Desulfovibrio vulgaris: 18000 Da (subunit NrfH, SDS-PAGE) [Rodrigues 2006]; 120000 Da (subunit NrfA, SDS-PAGE) [Rodrigues 2006]
Crystal structure in Desulfovibrio vulgaris: crystals are grown by the vapour-diffusion technique by mixing equal amounts of protein and reservoir solution, which contains about 10% (w/v) PEG 4K in 0.1 M HEPES pH 7.5 buffer [Rodrigues 2006]
Purification in Desulfovibrio vulgaris: Q-Sepharose HP column chromatography, Superdex S200 gel filtration and S-200 HR column chromatography [Rodrigues 2006]
Names used in Desulfovibrio vulgaris: cNiR [Rodrigues 2006]; cytochrome c nitrite reductase [Rodrigues 2006]

Protein in Streptomyces coelicolor: nirB (Q9L2D3), nirC (Q9L2D1) (Q9L2D3 i.e. NirB, Q9L2D1 i.e. small subunit NirC) [Yukioka 2017]
Function in Streptomyces coelicolor: physiological function (ammonium-producing nitrite reductase NirBD is involved in regulating NO homeostasis. NirBD clears the accumulated nitrite from the medium. Nir deletion mutants show increased NO-dependent gene expression at later culture stages, whereas the wild-type M145 shows decreased expression. The nir deletion mutant produces more red-pigmented antibiotic than that produced by the wild-type) [Yukioka 2017]
Expression in Streptomyces coelicolor: NirBD is constitutively produced in culture independently of transcriptional factor GlnR [Yukioka 2017]
Names used in Streptomyces coelicolor: nirB [Yukioka 2017]; NirC [Yukioka 2017]; SCO2486 [Yukioka 2017]; SCO2488 [Yukioka 2017]

Protein in Escherichia coli K-12 ST249: ST249 [Kajie 1986]
Substrates and products in Escherichia coli K-12 ST249: hydroxylamine + benzyl viologen reduced -> ? + benzyl viologen oxidized [Kajie 1986]; no nitrate or sulfite reductase activity [Kajie 1986]; not accepted electron donors: NADH, NADPH, ubiquinol-1, menadiol, formate, D-lactate, sn-glycerol-3-phosphate [Kajie 1986]; nitrite + benzyl viologen reduced + H+ -> NH4+ + benzyl viologen oxidized + H2O [Kajie 1986]; nitrite + FADH2 -> NH4+ + FAD [Kajie 1986]

Protein in Lacticaseibacillus casei: studied in [Chen 2017]
Substrates and products in Lacticaseibacillus casei: electron domor protein from strain Lactobacillus casei LCR 6013 and cytochrome c are the most effecitive for nitrite degradation [Chen 2017]; nitrite + 6 ferrocytochrome c + 7 H+ -> NH3 + 2 H2O + 6 ferricytochrome c [Chen 2017]; nitrite + electron donor protein -> NH3 + oxidized electron donor protein [Chen 2017]
Specific activity in Lacticaseibacillus casei: 1851 µmol/min/mg (pH not specified in the publication, temperature not specified in the publication) [Chen 2017]
Purification in Lacticaseibacillus casei: purification by sepharose fast flow chromatography and gel filtration [Chen 2017]

Protein in Equus caballus: studied in [Ascenzi 2014]
Activators (+) in Equus caballus: cardiolipin (cardiolipin liposomes induce nitrite reductase activity of Fe(II)-cytc. The values observed can be compared with the kinetics of the NO2-mediated conversion of other ferrous heme-proteins. Cardiolipins facilitate the NO2-mediated nitrosylation of cytc-Fe(II) in a dose-dependent manner inducing the penta-coordination of the heme-Fe(II) atom) [Ascenzi 2014]
Function in Equus caballus: physiological function (the NO2--mediated conversion of cardiolipin-cytc-Fe(II) to cardiolipin-cytc-Fe(II)-NO may play anti-apoptotic effects impairing lipid peroxidation and therefore the initiation of the cell death program by the release of pro-apoptotic factors in the cytoplasm) [Ascenzi 2014]
Localisation in Equus caballus: mitochondrion [Ascenzi 2014]
Source tissue in Equus caballus: heart [Ascenzi 2014]

Protein in Marinobacter nauticus: studied in [Brown 1999]
Substrates and products in Marinobacter nauticus: ammonia + H2O + oxidized cytochrome C552 -> nitrite + reduced cytochrome C552 [Brown 1999]
Crystal structure in Marinobacter nauticus: crystallization of cytochrome c552, 2.2 A resolution [Brown 1999]
Names used in Marinobacter nauticus: NiR [Brown 1999]

Protein in Wolinella succinogenes DSM 1740: nrfA (Q9S1E5) [Lockwood 2015, Bykov 2014]
Substrates and products in Wolinella succinogenes DSM 1740: hydroxylamine + reduced benzyl viologen -> ? + oxidized benzyl viologen [Lockwood 2015]; nitrite + reduced methyl viologen -> NH3 + H2O + oxidized methyl viologen [Lockwood 2015]; the first event in the second halfcycle is the reduction of the HNO intermediate, which is accomplished by two proton-coupled electron transfer reactions. Two isomeric radical intermediates, HNOH radial and H2NO radical, are formed. Both intermediates are readily transformed into hydroxylamine, most likely through intramolecular proton transfer from either Arg114 or His277. An extra proton must enter the active site of the enzyme to initiate heterolytic cleavage of the N-O bond. As a result of N-O bond cleavage, the H2N+ intermediate is formed. It picks up an electron, forming H2N+ radical, which in turn reacts with Tyr218. The intramolecular reaction with Tyr218 in the final step of the nitrite reduction process leads directly to the final product, ammonia. Dissociation of the final product proceeds concomitantly with a change in spin state [Bykov 2014]

Protein in synthetic construct: studied in [Hematian 2014, Arikawa 2018]
Metals and ions in synthetic construct: copper (study on reaction of copper(II)-nitrito complexes with tridentate and tetradentate, with either O,O'-bidentate or O-unidentate modes of nitrite binding to the cupric center . Differing modes of nitrite coordination to the copper(II) ion lead to differing kinetic behavior) [Hematian 2014]; Iron (study on the reducing ability of the ferrous heme center, using two different tetraarylporphyrinate-iron(II) complexes, one with electron-donating paramethoxy peripheral substituents and the other with electron withdrawing 2,6-difluorophenyl substituents. The ferrous heme gives in all cases the reducing equivalent required to convert nitrite to nitric oxide, but the reduction ability of the heme center does not play a key role in the observed overall reaction rate) [Hematian 2014]
Function in synthetic construct: metabolism (three-step nitrite reduction cycle on a dinuclear ruthenium platform [(HB(pyrazol-1-yl)3Ru)2(my-pz)] producing ammonia. The cycle comprises conversion of a nitrito ligand to a NO ligand using 2H+ and e-, subsequent reduction of the NO ligand to a nitrido and a H2O ligand by consumption of 2H+ and 5e-, and recovery of the parent nitrito ligand. Release of ammonia is detected) [Arikawa 2018]

Protein in Lacticaseibacillus casei LCR 6013: studied in [Chen 2017]
Substrates and products in Lacticaseibacillus casei LCR 6013: electron domor protein from strain Lactobacillus casei LCR 6013 and cytochrome c are the most effecitive for nitrite degradation [Chen 2017]; nitrite + 6 ferrocytochrome c + 7 H+ -> NH3 + 2 H2O + 6 ferricytochrome c [Chen 2017]; nitrite + electron donor protein -> NH3 + oxidized electron donor protein [Chen 2017]

Protein in Marinobacter nauticus 617: studied in [Brown 1999]
Substrates and products in Marinobacter nauticus 617: ammonia + H2O + oxidized cytochrome C552 -> nitrite + reduced cytochrome C552 [Brown 1999]

Protein in Wolinella succinogenes ATCC 29543: nrfA (Q9S1E5) [Kern 2011, Bykov 2012]
Substrates and products in Wolinella succinogenes ATCC 29543: simulation of the kinetics of the reduction process reveals that the complex recharging process can be accomplished in two possible ways: either through two consecutive proton-coupled electron transfers or in the form of three consecutive elementary steps involving reduction, proton-coupled electron transfers and protonation. Recharging through two proton-coupled electron transfers is a means of overcoming the predicted deep energetic minimum that is calculated to occur at the stage of the Fe(II)-NO radical intermediate. The radical transfer role for the active-site Tyr218, cannot be confirmed. The highly conserved calcium located in the direct proximity of the active site plays an important role in the substrate conversion through the facilitation of the proton transfer steps [Bykov 2012]

Organism in unnamed organism: Trichlorobacter lovleyi B3E641 [Campecino 2020]; Trichlorobacter lovleyi DSM 17278 B3E641 [Campecino 2020]

Protein in Thioalkalivibrio nitratireducens DSM 14787: nir (L0DSL2) [Trofimov 2015]

Protein in Streptomyces coelicolor A3(2): nirB (Q9L2D3), nirC (Q9L2D1) (Q9L2D3 i.e. NirB, Q9L2D1 i.e. small subunit NirC) [Yukioka 2017]

References:
[Kajie 1986] Kajie, S.; Anraku, Y. Purification of a hexaheme cytochrome c552 from Escherichia coli K 12 and its properties as a nitrite reductase (1986), Eur. J. Biochem., 154, 457-463.
[Liu 1988] Liu, M.C.; Bakel, B.W.; Liu, M.Y.; Dao, T.N. Purification of Vibrio fischeri nitrite reductase and its characterization as a hexaheme c-type cytochrome (1988), Arch. Biochem. Biophys., 262, 259-265.
[Schumacher 1994] Schumacher, W.; Hole, U.; Kroneck, P.M. Ammonia-forming cytochrome c nitrite reductase from Sulfurospirillum deleyianum is a tetraheme protein: new aspects of the molecular composition and spectroscopic properties (1994), Biochem. Biophys. Res. Commun., 205, 911-916.
[Pereira 2000] Pereira, I.A.C.; LeGall, J.; Xavier, A.V.; Teixeira, M. Characterization of a heme c nitrite reductase from a non-ammonifying microorganism, Desulfovibrio vulgaris Hildenborough (2000), Biochim. Biophys. Acta, 1481, 119-130.
[Rudolf 2002] Rudolf, M.; Einsle, O.; Neese, F.; Kroneck, P.M. Pentahaem cytochrome c nitrite reductase: reaction with hydroxylamine, a potential reaction intermediate and substrate (2002), Biochem. Soc. Trans., 30, 649-653.
[Brown 1999] Brown, K.; Nurizzo, D.; Besson, S.; Shepard, W.; Moura, J.; Moura, I.; Tegoni, M.; Cambillau, C. MAD structure of Pseudomonas nautica dimeric cytochrome c552 mimicks the c4 Dihemic cytochrome domain association (1999), J. Mol. Biol., 289, 1017-1028.
[Boyko 2006] Boyko, K.M.; Polyakov, K.M.; Tikhonova, T.V.; Slutsky, A.; Antipov, A.N.; Zvyagilskaya, R.A.; Bourenkov, G.P.; Popov, A.N.; Lamzin, V.S.; Popov, V.O. Crystallization and preliminary X-ray analysis of cytochrome c nitrite reductase from Thioalkalivibrio nitratireducens (2006), Acta Crystallogr. Sect. F, 62, 215-217.
[Rodrigues 2006] Rodrigues, M.L.; Oliveira, T.; Matias, P.M.; Martins, I.C.; Valente, F.M.; Pereira, I.A.; Archer, M. Crystallization and preliminary structure determination of the membrane-bound complex cytochrome c nitrite reductase from Desulfovibrio vulgaris Hildenborough (2006), Acta Crystallogr. Sect. F, F62, 565-568.
[Tikhonova 2006] Tikhonova, T.V.; Slutsky, A.; Antipov, A.N.; Boyko, K.M.; Polyakov, K.M.; Sorokin, D.Y.; Zvyagilskaya, R.A.; Popov, V.O. Molecular and catalytic properties of a novel cytochrome c nitrite reductase from nitrate-reducing haloalkaliphilic sulfur-oxidizing bacterium Thioalkalivibrio nitratireducens (2006), Biochim. Biophys. Acta, 1764, 715-723.
[Mills 2008] Mills, P.C.; Rowley, G.; Spiro, S.; Hinton, J.C.; Richardson, D.J. A combination of cytochrome c nitrite reductase (NrfA) and flavorubredoxin (NorV) protects Salmonella enterica serovar Typhimurium against killing by NO in anoxic environments (2008), Microbiology, 154, 1218-1228.
[Kern 2011] Kern, M.; Volz, J.; Simon, J. The oxidative and nitrosative stress defence network of Wolinella succinogenes: cytochrome c nitrite reductase mediates the stress response to nitrite, nitric oxide, hydroxylamine and hydrogen peroxide (2011), Environ. Microbiol., 13, 2478-2494.
[Bykov 2012] Bykov, D.; Neese, F. Reductive activation of the heme iron-nitrosyl intermediate in the reaction mechanism of cytochrome c nitrite reductase: a theoretical study (2012), J. Biol. Inorg. Chem., 17, 741-760.
[Trofimov 2015] Trofimov, A.A.; Polyakov, K.M.; Lazarenko, V.A.; Popov, A.N.; Tikhonova, T.V.; Tikhonov, A.V.; Popov, V.O. Structural study of the X-ray-induced enzymatic reaction of octahaem cytochrome C nitrite reductase (2015), Acta Crystallogr. Sect. D, 71, 1087-1094 .
[Shaw 2014] Shaw, S.; Lukoyanov, D.; Danyal, K.; Dean, D.R.; Hoffman, B.M.; Seefeldt, L.C. Nitrite and hydroxylamine as nitrogenase substrates mechanistic implications for the pathway of N2 reduction (2014), J. Am. Chem. Soc., 136, 12776-12783 .
[Lockwood 2015] Lockwood, C.W.; Burlat, B.; Cheesman, M.R.; Kern, M.; Simon, J.; Clarke, T.A.; Richardson, D.J.; Butt, J.N. Resolution of key roles for the distal pocket histidine in cytochrome C nitrite reductases (2015), J. Am. Chem. Soc., 137, 3059-3068 .
[Ascenzi 2014] Ascenzi, P.; Marino, M.; Polticelli, F.; Santucci, R.; Coletta, M. Cardiolipin modulates allosterically the nitrite reductase activity of horse heart cytochrome c (2014), J. Biol. Inorg. Chem., 19, 1195-1201 .
[Hematian 2014] Hematian, S.; Siegler, M.A.; Karlin, K.D. Nitric oxide generation from heme/copper assembly mediated nitrite reductase activity (2014), J. Biol. Inorg. Chem., 19, 515-528 .
[Bykov 2014] Bykov, D.; Plog, M.; Neese, F. Heme-bound nitroxyl, hydroxylamine, and ammonia ligands as intermediates in the reaction cycle of cytochrome c nitrite reductase a theoretical study (2014), J. Biol. Inorg. Chem., 19, 97-112 .
[Haase 2017] Haase, D.; Hermann, B.; Einsle, O.; Simon, J. Epsilonproteobacterial hydroxylamine oxidoreductase (epsilonHao) characterization of a missing link in the multihaem cytochrome c family (2017), Mol. Microbiol., 105, 127-138 .
[Yukioka 2017] Yukioka, Y.; Tanahashi, T.; Shida, K.; Oguchi, H.; Ogawa, S.; Saito, C.; Yajima, S.; Ito, S.; Ohsawa, K.; Shoun, H.; Sasaki, Y. A role of nitrite reductase (NirBD) for NO homeostatic regulation in Streptomyces coelicolor A3(2) (2017), FEMS Microbiol. Lett., 364, fnw241 .
[Arikawa 2018] Arikawa, Y.; Otsubo, Y.; Fujino, H.; Horiuchi, S.; Sakuda, E.; Umakoshi, K. Nitrite reduction cycle on a dinuclear ruthenium complex producing ammonia (2018), J. Am. Chem. Soc., 140, 842-847 .
[Campecino 2020] Campecino, J.; Lagishetty, S.; Wawrzak, Z.; Sosa Alfaro, V.; Lehnert, N.; Reguera, G.; Hu, J.; Hegg, E.L. Cytochrome c nitrite reductase from the bacterium Geobacter lovleyi represents a new NrfA subclass (2020), J. Biol. Chem., 295, 11455-11465 .
[Chen 2017] Chen, H.; Chen, S.; Liu, D.; Huang, J.; Chen, S.; Wu, H.; Huang, Z.; Han, X. Isolation and purification of nitrite reductase and electron donor from Lactobacillus casei LCR 6013 and their synergetic degradation of nitrites (2017), Mod. Food Sci. Technol., 33, 125-131 .